Reaction: 4,21-dehydrogeissoschizine + NADPH = NADP(+) + (19E)-geissoschizine
Mass and charge balanced.
Compounds:
- 4,21-dehydrogeissoschizine (MNXM1368748; chebi:17294), C21H23N2O3, charge 1, SMILES C/C=C1/C=[N+]2CCC3=C(NC4=C3C=CC=C4)[C@@H]2C[C@@H]1/C(=C/O)C(=O)OC
- NADPH (MNXM738702; chebi:57783), C21H26N7O17P3, charge -4, SMILES NC(=O)C1=CN([C@@H]2O[C@H](COP(=O)([O-])OP(=O)([O-])OC[C@H]3O[C@@H](N4C=NC5=C4N=CN=C5N)[C@H](OP(=O)([O-])[O-])[C@@H]3O)[C@@H](O)[C@H]2O)C=CC1
- NADP(+) (MNXM5; chebi:58349), C21H25N7O17P3, charge -3, SMILES NC(=O)C1=CC=C[N+]([C@@H]2O[C@H](COP(=O)([O-])OP(=O)([O-])OC[C@H]3O[C@@H](N4C=NC5=C4N=CN=C5N)[C@H](OP(=O)([O-])[O-])[C@@H]3O)[C@@H](O)[C@H]2O)=C1
- (19E)-geissoschizine (MNXM733705; chebi:17037), C21H24N2O3, charge 0, SMILES C/C=C1/CN2CCC3=C(NC4=CC=CC=C43)[C@@H]2C[C@@H]1/C(=C/O)C(=O)OC

The same reaction in each source database:
- MetaCyc: 19E-geissoschizine + NADP+ <= 4,21-dehydrogeissoschizine + NADPH
- Rhea: (19E)-geissoschizine + NADP(+) = 4,21-dehydrogeissoschizine + NADPH

Names: geissoschizine dehydrogenase
EC numbers: 1.3.1.36 (geissoschizine dehydrogenase)
Source identifiers: MetaCyc GEISSOSCHIZINE-DEHYDROGENASE-RXN, Rhea 11376
MetaNetX MNXR148415
